Pathway figure: The n-butanol biosynthetic pathway
Paper: Metabolic engineering of Saccharomyces cerevisiae for the production of n-butanol. Eric J Steen, et al. Microb Cell Fact. 2008;7:36-36. PMC2621116, F1

Caption: The n-butanol biosynthetic pathway. The enzymes in green are from Clostridium beijerinckii. Enzymes in black are from other organisms: AtoB, Escherichia coli; Erg10, S. cerevisiae; PhaA, Ralstonia eutropha; PhaB, Ralstonia eutropha; Ccr, Streptomyces collinus. Each enzyme candidate was evaluated in the pathway for n-butanol production (except thl, which is native to Clostridia).
